One subsystem of yeast-GEM, a genome-scale metabolic model of Saccharomyces cerevisiae S288C, version 9.1.1: 9 reactions and 11 genes.

1. 2-aminoadipate transaminase, EC 2.6.1.39, 2.6.1.57, 2.6.1.7
   2-oxoadipic acid + L-glutamate <=> 2-oxoglutarate + L-2-aminoadipate  (cytoplasm)
   Genes: YER152C or ARO8 [YGL202W] or BNA3 [YJL060W]
   Evidence: PMID 10714900, 19342587

2. L-aminoadipate-semialdehyde dehydrogenase (NADPH), EC 1.2.1.31, 1.2.1.95, 2.7.8.7
   ATP + H+ + L-2-aminoadipate + NADPH => AMP + diphosphate + L-allysine + NADP(+)  (cytoplasm)
   Genes: LYS2 [YBR115C] and LYS5 [YGL154C]
   Evidence: PMID 3928261

3. saccharopine dehydrogenase (NADP, L-glutamate forming), EC 1.5.1.10
   H+ + L-allysine + L-glutamate + NADPH => H2O + L-saccharopine + NADP(+)  (cytoplasm)
   Genes: LYS9 [YNR050C]
   Evidence: PMID 3123231

4. saccharopine dehydrogenase (NAD, L-lysine forming), EC 1.5.1.7
   H2O + L-saccharopine + NAD => 2-oxoglutarate + H+ + L-lysine + NADH  (cytoplasm)
   Genes: LYS1 [YIR034C]
   Evidence: PMID 3928261

5. 2-methylcitrate dehydratase, EC 4.2.1.36
   homocitrate <=> but-1-ene-1,2,4-tricarboxylic acid + H2O  (mitochondrion)
   Genes: LYS4 [YDR234W]
   Evidence: PMID 5908136
   Note: MetaNetX ID curated (PR #220)

6. homoacontinate hydratase, EC 4.2.1.36
   but-1-ene-1,2,4-tricarboxylic acid + H2O <=> homoisocitrate  (mitochondrion)
   Genes: ACO2 [YJL200C] or LYS4 [YDR234W]
   Evidence: PMID 2507177

7. homoisocitrate dehydrogenase, EC 1.1.1.87
   homoisocitrate + NAD => 2-oxoadipic acid + CO2 + NADH  (mitochondrion)
   Genes: LYS12 [YIL094C]
   Evidence: PMID 10714900
   Note: model.S(606,430) curated (PR #222)

8. Cytochrome c lysine N-methyltransferase 1 (EC 2.1.1.59)
   S-adenosyl-L-methionine + [cytochrome c]-L-lysine <=> H+ + S-adenosyl-L-homocysteine + [cytochrome c]-N6-methyl-L-lysine  (cytoplasm)
   Genes: CTM1 [YHR109W]
   Note: added after new annotation (PR #142)

9. citrate hydroxymutase, EC 4.2.1.-
   citrate <=> isocitrate  (mitochondrion)
   Genes: ACO2 [YJL200C]
   Note: added after new annotation (PR #142)

Genes: YER152C, ARO8, BNA3, LYS4, ACO2, LYS12, LYS2, LYS5, LYS1, LYS9, CTM1

Subsystem: Lysine metabolism